Organism: Homo sapiens

Complexes listed under this subunit:
1. [this subunit] x2 [PDB; PDB:3epy]

Subunit: ACBD7